TEAD2
Organism: Homo sapiens
Identifier: Q15562
Protein name: Transcriptional enhancer factor TEF-4

Regulation collected from pathway and interaction resources:
YAP1 (Transcriptional coactivator YAP1) activates TEAD2 [BioGRID, DIP, HINT, HPRD, HuRI, IntAct, Lit-BM-17, SIGNOR; PMID 25973055, 20368466, 25751139, 26578655, 33961781, 11358867, 35140242, 23431053]
WWTR1 (WW domain-containing transcription regulator protein 1) activates TEAD2 [HINT, HuRI, SIGNOR; PMID 33961781, 23431053]
SOX11 (Transcription factor SOX-11) induces transcription of TEAD2 [NTNU.Curated; PMID 21124928]
Binding partners, no direction known: VGLL1 [HINT, HuRI; PMID 10518497]

Intercellular roles and location: intracellular